Tricarboxylic acid cycle in Desulfotalea psychrophila (strain LSv54 / DSM 12343)

Class: Carbohydrate metabolism

Sub-pathway: succinate from succinyl-CoA (ligase route)
Step 1 of 1: Succinate--CoA ligase [ADP-forming] subunit beta, gene sucC (DP0284), UniProt Q6ARL2, EC 6.2.1.5
  succinyl-CoA + ADP + phosphate => succinate + ATP + CoA [RHEA:17661]
  succinyl-CoA + GDP + phosphate => GTP + succinate + CoA [RHEA:22120]
  Cofactors: Mg(2+)
  Evidence for the pathway: by sequence model
